An enzyme class
Reactions measured:
- ATP + 4'-Phosphopantetheine <-> Diphosphate + Dephospho-CoA
- Diphosphate + 3'-Dephospho-CoA <-> ATP + 4'-Phosphopantetheine
- ATP + N-Pentylpantothenamide 4-phosphate <-> Diphosphate + 3'-Dephospho-ethyldethia-CoA

EC 2.7.7.3, pantetheine-phosphate adenylyltransferase (SABIO-RK enzyme)
Other names: ATP:pantetheine-4'-phosphate adenylyltransferase; dephospho-CoA pyrophosphorylase; pantetheine phosphate adenylyltransferase; dephospho-coenzyme A pyrophosphorylase; 3'-dephospho-CoA pyrophosphorylase
Class: Transferases > Transferring phosphorous-containing groups > Nucleotidyltransferases